Organism: Arabidopsis thaliana
Source: AGRIS AtRegNet

Activated targets (1):
- BHLH101 (AT5G04150), basic helix-loop-helix (bHLH) DNA-binding superfamily protein: direct, PMID 26921305

Targets with no stated sign (1):
- bHLH34 (AT3G23210), basic helix-loop-helix (bHLH) DNA-binding superfamily protein: direct, PMID 26921305

Regulon: bHLH104 regulon
Regulator gene: AT4G14410, basic helix-loop-helix (bHLH) DNA-binding superfamily protein
